Pathway figure: Biosynthetic pathway of peptidoglycan of S
Paper: Anti-Infectious Agents against MRSA. Nobuhiro Koyama, et al. Molecules. 2013 Jan;18(1):204-224. PMC6269750, Figure 1
Automatic matches of the figure's words to Homo sapiens gene names (unchecked): UPP1

Caption: Biosynthetic pathway of peptidoglycan of S. aureus and new inhibitors involved in this pathway. New inhibitors and known antibiotics inhibiting this pathway are shown as yellow and purple highlights, respectively. Their inhibition sites are shown here.
